MNXR184773: reaction in the MetaNetX namespace

Reaction: O-(S-docosanoylpantetheine-4'-phosphoryl)-L-serine residue + diphosphate + AMP = ATP + docosanoate + ACP
Not balanced or not checked.
Compounds:
- O-(S-docosanoylpantetheine-4'-phosphoryl)-L-serine residue (MNXM10779; chebi:142238), C36H67N3O9PS*2, charge -1, SMILES [*]N[C@@H](COP(=O)([O-])OCC(C)(C)[C@@H](O)C(=O)NCCC(=O)NCCSC(=O)CCCCCCCCCCCCCCCCCCCCC)C([*])=O
- diphosphate (MNXM11; chebi:33019), HO7P2, charge -3, SMILES [H]OP(=O)([O-])OP(=O)([O-])[O-]
- AMP (MNXM728294; chebi:456215), C10H12N5O7P, charge -2, SMILES NC1=NC=NC2=C1N=CN2[C@@H]1O[C@H](COP(=O)([O-])[O-])[C@@H](O)[C@H]1O
- ATP (MNXM3; chebi:30616), C10H12N5O13P3, charge -4, SMILES NC1=NC=NC2=C1N=CN2[C@@H]1O[C@H](COP(=O)([O-])OP(=O)([O-])OP(=O)([O-])[O-])[C@@H](O)[C@H]1O
- docosanoate (MNXM7102; chebi:23858), C22H43O2, charge -1, SMILES CCCCCCCCCCCCCCCCCCCCCC(=O)[O-]
- ACP (MNXM740696; seedM:cpd11493)

The same reaction in each source database:
- ModelSEED rxn42734: ATP + Docosanoate + ACP = PPi + AMP + Behenoyl-ACPs
